prokineticin-1
Type: peptide

Targets:
PKR1 [PROKR1] (agonist, full agonist; pIC50 6.6-7.6; human; PMID 12054613, 15772293)
PKR2 [PROKR2] (agonist, full agonist; pIC50 7.1-7.3; human; PMID 12054613, 15772293)